Relations of Homo sapiens ORC6 in Comparative Toxicogenomics Database, through Pathway Commons
Pathway Commons computed the links between genes from records about chemicals. Many just mean that two genes share a chemical or a treatment in the cited papers.

ORC6 has its expression controlled by INS [PMID 28628672].
ORC6 has its state changed by AQP7 [PMID 11972053, 32406909]; AQP9 [PMID 11972053, 19341753, 32406909]; AS3MT [PMID 28537708, 32406909]; CTSL [PMID 23968587, 32406909]; GSTO1 [PMID 16930657, 32406909]; PNP [PMID 12928150, 19248796, 32406909]; SLCO1B1 [PMID 16479312, 32406909].
ORC6 is affected by 2,3,7,8-tetrachlorodibenzodioxine [PMID 21570461, 22574217]; 2-palmitoylglycerol [PMID 37199045]; 3-isobutyl-1-methyl-7H-xanthine [PMID 28628672]; 4,4'-sulfonyldiphenol [PMID 28628672]; 5-fluorouracil [PMID 16584549]; CGP 52608 [PMID 28238834]; Copper [PMID 30911355]; Dasatinib [PMID 20579391]; Enterolactone [PMID 19167446]; FR900359 [PMID 37730182]; GW 3965 [PMID 31437187]; GW 4064 [PMID 31437187]; Resveratrol [PMID 19167446]; Tungsten carbide [PMID 23052192]; Vitamin E [PMID 19244175]; aflatoxin B1 [PMID 19770486, 20106945, 22100608]; all-trans-retinoic acid [PMID 20530235, 33167477]; aristolochic acid A [PMID 33212167]; arsenite(3-) [PMID 32406909]; atrazine [PMID 22378314]; azathioprine [PMID 22623647]; benzo[a]pyrene [PMID 32234424]; benzo[a]pyrene diol epoxide I [PMID 20382639]; bisphenol A [PMID 25181051, 28628672, 29275510]; bisphenol F [PMID 28628672].
ORC6 is affected by caffeine [PMID 35688186]; calcitriol [PMID 21592394]; cannabidiol [PMID 27918106, 36519830]; chelator [PMID 30911355]; chloropicrin [PMID 26352163]; cisplatin [PMID 27594783]; cobalt atom [PMID 23052192]; coumestrol [PMID 19167446]; cyclosporin A [PMID 17942131, 20106945, 21632981, 25562108, 27989131]; dexamethasone [PMID 28628672]; dicrotophos [PMID 28302478]; dioxygen [PMID 26516004]; indometacin [PMID 28628672]; leflunomide [PMID 28988120]; lucanthone [PMID 21148553]; methyl methanesulfonate [PMID 23649840]; naphthoquinone [PMID 23811387]; paracetamol [PMID 22230336, 33387578]; picoxystrobin [PMID 33512557]; piroxicam [PMID 21858171]; propanal [PMID 26079696]; quercetin [PMID 21632981]; rotenone [PMID 32937126, 33512557]; silicon dioxide [PMID 25895662]; silver(1+) nitrate [PMID 22831968].
ORC6 is affected by sodium arsenite [PMID 29301061, 34032870]; sunitinib [PMID 31533062]; testosterone [PMID 21592394]; troglitazone [PMID 19140230]; valproic acid [PMID 29154799].
ORC6 is in a complex with G3BP1; RORA.